Relations of Homo sapiens RHBG in Comparative Toxicogenomics Database, through Pathway Commons

RHBG is affected by 8-Br-cAMP [PMID 22079614]; Lasiocarpine [PMID 32234424]; O-methyleugenol [PMID 32234424]; benzo[a]pyrene [PMID 26238291, 27901495, 32234424]; bisphenol A [PMID 25181051, 30903817, 32145629, 34947998, 36232920]; copper(II) sulfate [PMID 19549813]; cyclosporin A [PMID 25562108]; hydrogen peroxide [PMID 20044591]; menadione [PMID 20044591]; quercetin [PMID 21632981]; triclosan [PMID 30510588]; tris(2-butoxyethyl) phosphate [PMID 29024780].